MIBiG BGC0002911: naringenin, naringenin chalcone

Organism: Pestalotiopsis fici W106-1 (NCBI taxon 1229662)
Biosynthetic class: NRPS, Type I (release by hydrolysis); PKS, Type I
Locus: KI912111.1, positions 511344-519947. Evidence linking the locus to the compound: Heterologous expression [doi:10.1038/s41467-022-34150-7]; Enzymatic assays [doi:10.1038/s41467-022-34150-7]
Annotation: completeness complete, quality high, entry pending.

Compounds
- naringenin: C15H12O5, 272.0685 Da; class Aromatic amino acid/simple benzoic acid, Alkylresorcinol/phloroglucinol polyketide; SMILES C1[C@H](OC2=CC(=CC(=C2C1=O)O)O)C3=CC=C(C=C3)O; structure evidence: NMR [doi:10.1038/s41467-022-34150-7]; database ids pubchem:439246
- naringenin chalcone: C15H12O5, 272.0685 Da; class Aromatic amino acid/simple benzoic acid, Alkylresorcinol/phloroglucinol polyketide; SMILES C1=CC(=CC=C1/C=C/C(=O)C2=C(C=C(C=C2O)O)O)O; structure evidence: NMR [doi:10.1038/s41467-022-34150-7]; database ids pubchem:5280960

Genes, in cluster order
- fnsA (PFICI_04360, ETS82484.1; 2717 aa, + strand): fungal naringen synthase. predicted role: biosynthetic; domain order CAL_domain - ACP - PKS_KS(Modular-KS) - PKS_AT - PKS_DH - PKS_KR - ACP - Thioesterase

References: doi:10.1038/s41467-022-34150-7